2,2'-dihydroxy-6,6'-dinaphthyldisulfide
Chrysemys picta, Comparative Toxicogenomics Database, MeSH C018923

Interactions in context:
- 2,2'-dihydroxy-6,6'-dinaphthyldisulfide binds to and results in increased activity of AR protein (PMID 33049310)
- 2,2'-dihydroxy-6,6'-dinaphthyldisulfide binds to and results in increased activity of ESR1 protein (PMID 33049310)
- 2,2'-dihydroxy-6,6'-dinaphthyldisulfide binds to and results in increased activity of THRA protein (PMID 33049310)
